L-leucine biosynthesis in Bacillus anthracis (strain CDC 684 / NRRL 3495)

Class: Amino-acid biosynthesis

Sub-pathway: L-leucine from 3-methyl-2-oxobutanoate
Step 1 of 4: 2-isopropylmalate synthase, gene leuA (BAMEG_3175), UniProt C3L9Q7, EC 2.3.3.13
  3-methyl-2-oxobutanoate + acetyl-CoA + H2O = (2S)-2-isopropylmalate + CoA + H(+) [RHEA:21524]
  Cofactors: Mn(2+)
  Location: Cytoplasm
  Function: Catalyzes the condensation of the acetyl group of acetyl-CoA with 3-methyl-2-oxobutanoate (2-ketoisovalerate) to form 3-carboxy-3-hydroxy-4-methylpentanoate (2-isopropylmalate).
  Evidence for the pathway: by sequence model
Step 2 of 4: 3-isopropylmalate dehydratase large subunit, gene leuC (BAMEG_3173), UniProt C3L9Q5, EC 4.2.1.33
  (2R,3S)-3-isopropylmalate = (2S)-2-isopropylmalate [RHEA:32287]
  Cofactors: [4Fe-4S] cluster
  Evidence for the pathway: by sequence model
Step 2 of 4: 3-isopropylmalate dehydratase small subunit, gene leuD (BAMEG_3172), UniProt C3L9Q4, EC 4.2.1.33
  (2R,3S)-3-isopropylmalate = (2S)-2-isopropylmalate [RHEA:32287]
  Function: Catalyzes the isomerization between 2-isopropylmalate and 3-isopropylmalate, via the formation of 2-isopropylmaleate.
  Evidence for the pathway: by sequence model
